Iron export

Organism: Bacillus subtilis 168
Source: SubtiWiki functional category

Parent categories: Metabolism > Additional metabolic pathways > Iron metabolism

Genes and their functions:
- pfeT (BSU_13850): protection against toxic iron
   product: Fe2+ efflux pump
   EC: 3.6.3.5
   reaction: ATP + H2O + Zn2+ => ADP + H+ + phosphate + Zn2+ (according to UniProt); P-type zinc-transporting ATPase [PMID 12180919]
   localization: cell membrane (according to UniProt)
